A compound

Properties:
  Formula: C6H13NO3S
  Exact mass: 179.0616
  Mol weight: 179.24

Reactions:
  this compound + H2O <=> Cyclohexylamine + Sulfate (R02564, EC 3.10.1.2)

Pathways:
  Caprolactam degradation (map00930)
  Microbial metabolism in diverse environments (map01120)

The compound described above: Cyclohexylsulfamate
KEGG compound C02824
Also called: Cyclohexylsulfamic acid; Cylamic acid; Cyclohexylamide sulfate

Comment:
  Same as: D02442

Cross-references:
  CAS: 100-88-9
  PubChem: 5772
  ChEBI: 15964
  J-GLOBAL: J4.986G
